Text mining of the figure suggests these Homo sapiens genes: GALP, MTR, AR

Caption: Biosynthetic pathway of aromatic amino acids. Black, Escherichia coli genes; Underlined genes, Saccharomyces cerevisiae genes; G6P, glucose-6-phosphate; F6P, fructose-6-phosphate; G3P, glyceraldehde-3-phosphate; PEP, phosphoenolpyruvate; Pyr, pyruvate; Ac-CoA, acetyl-CoA; TCA cycle, tricarboxylic acid cycle; Ru5P, ribulose-5-phosphate; X5P, xylulose-5-phosphate; R5P, ribose-5-phosphate; S7P, sedoheptulose-7-phosphate; E4P, D-erythrose 4-phosphate; DAHP, 3-deoxy-D-arabino-heptulosonate-7-phosphate; DHQ, 3-dehydroquinate; DHS, 3-dehydroshikimate; SA; shikimic acid; S3P, shikimate-3-phosphate; EPSP, 5-enolpyruvylshikimate 3-phosphate; PP, phenylpyruvate; 4HPP, 4-hydroxyphenylpyruvate; L-Phe, L-phenylanine; L-Tyr, L-tyrosine; L-Trp, L-tryptophan. ptsHI, phosphocarrier protein HPr and PTS enzyme I genes; galP, galactose, H (+) symporter gene; glk, glucokinase gene; zwf, glucose-6-phosphate dehydrogenase gene; tkt, transketolase 1 gene; tal, transaldolase A gene; ppsA, phosphoenolpyruvate synthase; pykFA, pyruvate kinase I and II genes; aroF/aroG/aroH, 3-deoxy-D-arabino-heptulosonate-7-phosphate synthase genes; aroB, 3-dehydroquinate synthase gene; aroD, 3-dehydroquinate dehydratase gene; aroE, dehydroshikimate reductase gene; aroK/aroL, shikimate kinase genes; aroA, EPSP synthase gene; aroC, chorismate synthase gene; pheA/tyrA, chorismate mutase/prephenate dehydrogenase gene; tyrB, aromatic-amino-acid transaminase gene; trpD/trpE, anthranilate synthase gene; trpC, phosphoribosylanthranilate isomerase gene; trpA, indoleglycerol phosphate aldolase gene; trpB, tryptophan synthase gene; tnaB/mtr, tryptophan: H (+) symporter gene; aroP, aromatic amino acid: H (+) symporter gene; yddG, aromatic amino acid exporter gene; ARO3/ARO4, 3-deoxy-D-arabino-heptulosonate-7-phosphate synthase genes; ARO2, chorismate synthase; ARO7, chorismate mutase gene; TYR1, prephenate dehydrogenase gene; ARO8/ARO9, aromatic acid aminotransferase gene; PHA2, prephenate dehydratase gene; TRP2/TRP3, anthranilate synthase gene; TRP4, anthranilate phosphoribosyl transferase gene; TRP1, N-(5'-phosphoribosyl)-anthranilate isomerase gene; TRP3, indole-3-glycerol phosphate synthase gene; TRP5, tryptophan synthetase gene.
Paper: Recent Advances in Metabolically Engineered Microorganisms for the Production of Aromatic Chemicals Derived From Aromatic Amino Acids. Yu-Ping Shen, et al. Front Bioeng Biotechnol. 2020;8:407. PMC7214760, F1
Pathway figure: Biosynthetic pathway of aromatic amino acids
